A glycan

Properties:
* Mass: 1390.3
* Composition: (Gal)2 (GalNAc)1 (GlcNAc)2 (LFuc)3

The glycan described above: (Gal)2 (GalNAc)1 (GlcNAc)2 (LFuc)3
KEGG glycan G02909

Cross-references:
* CCSD
* GlyTouCan: G66184ZO
* JCGGDB: JCGG-STR009820

References:
* Breg J et al. Primary structure of neutral oligosaccharides derived from respiratory-mucus glycoproteins of a patient suffering from bronchiectasis, determined by combination of 500-MHz 1H-NMR spectroscopy and quantitative sugar analysis. 2. Structure of 19 oligosaccharides having the GlcNAc beta(1----3)GalNAc-ol core (type 3) or the GlcNAc beta(1----3)[GlcNAc beta(1----6)]GalNAc-ol core (type 4). Eur J Biochem 171:643-54 (1988) PMID:3345750
